# (Gal)2 (GlcNAc)1
KEGG glycan G00296

[Properties]
- Mass: 545.5
- Composition: (Gal)2 (GlcNAc)1

[Cross-references]
- CCSD
- :
- 213
- 214
- 244
- 245
- 246
- 3117
- 4488
- 4826
- 4827
- 5613
- 5616
- 5618
- 5619
- 5620
- 5623
- 5624
- 7810
- 8673
- 9410
- 9417
- 9996
- 10447
- 10837
- 11025
- 11855
- 12402
- 12613
- 12942
- 13000
- 13507
- 14155
- 16586
- 18759
- 18864
- 19270
- 19690
- 21028
- 23977
- 24446
- 25132
- 26895
- 27593
- 27720
- 30976
- 32426
- 33129
- 33829
- 35907
- 36186
- 38642
- 40471
- 41559
- 43192
- 45364
- 47169
- 47479
- GlyTouCan:
- G92536LD
- JCGGDB:
- JCGG-STR007989
